A KEGG ortholog group

Functional classification:
  KEGG Orthology (KO) > Brite Hierarchies > Protein families: genetic information processing > Membrane trafficking
  Membrane trafficking > Endoplasmic reticulum (ER) - Golgi transport > Others > ER membrane protein complex

The ortholog described above: ER membrane protein complex subunit 3
KEGG ortholog K23564
Symbol: EMC3, TMEM111

Genes in model organisms:
  Homo sapiens (human): EMC3
  Mus musculus (house mouse): Emc3
  Drosophila melanogaster (fruit fly): EMC3
  Caenorhabditis elegans (nematode): emc-3
  Saccharomyces cerevisiae (budding yeast): EMC3
  Arabidopsis thaliana (thale cress): AT4G12590
  Rattus norvegicus (rat): Emc3
  Danio rerio (zebrafish): emc3, zgc:86609
  Schizosaccharomyces pombe (fission yeast): emc3
  Oryza sativa japonica (Japanese rice): 4347461

Cross-references:
  TC: 3.A.27.1

References:
  Butnaru CM et al. Inhibition of N-glycan processing modulates the network of EDEM3 interactors. Biochem Biophys Res Commun 486:978-984 (2017) PMID:28366632
